Organism: Escherichia coli O17:K52:H18 (strain UMN026 / ExPEC)

Sub-pathway: oxaloacetate from (S)-malate (quinone route)
Step 1 of 1: Probable malate:quinone oxidoreductase, gene mqo (ECUMN_2546), UniProt B7N5H2, EC 1.1.5.4
  (S)-malate + a quinone = a quinol + oxaloacetate [RHEA:46012]
  Cofactors: FAD
  Evidence for the pathway: by sequence model

Sub-pathway: succinate from succinyl-CoA (ligase route)
Step 1 of 1: Succinate--CoA ligase [ADP-forming] subunit beta, gene sucC (ECUMN_0805), UniProt B7N9W6, EC 6.2.1.5
  succinyl-CoA + ADP + phosphate => succinate + ATP + CoA [RHEA:17661]
  succinyl-CoA + GDP + phosphate => GTP + succinate + CoA [RHEA:22120]
  Cofactors: Mg(2+)
  Evidence for the pathway: by sequence model

Pathway: tricarboxylic acid cycle (carbohydrate metabolism) in Escherichia coli O17:K52:H18 (strain UMN026 / ExPEC).
